A biochemical reaction

[Equation]
Butanoyl-CoA + NADP+ <=> Crotonoyl-CoA + NADPH + H+

[Compounds]
* NADPH (C00005, C21H30N7O17P3)
* NADP+ (C00006, C21H29N7O17P3)
* H+ (C00080, H)
* Butanoyl-CoA (C00136, C25H42N7O17P3S)
* Crotonoyl-CoA (C00877, C25H40N7O17P3S)

[Substrate-product pairs]
* NADPH / NADP+ (RC00001)
* Butanoyl-CoA / Crotonoyl-CoA (RC00076)

[Pathways]
* Lysine degradation (map00310)
* Butanoate metabolism (map00650)
* Metabolic pathways (map01100)
* Biosynthesis of secondary metabolites (map01110)
* Microbial metabolism in diverse environments (map01120)
* Carbon metabolism (map01200)

This reaction is butanoyl-CoA:NADP+ 2,3-oxidoreductase.
KEGG reaction R09738

[Enzymes]
* crotonyl-CoA reductase (EC 1.3.1.86)

[Orthologs]
* crotonyl-CoA reductase (ccrA, K17829)

[Cross-references]
* RHEA: 27909
